Insulin resistance - Homo sapiens (human)
KEGG pathway hsa04931
Organism: Homo sapiens (human) (Eukaryotes > Animals > Mammals > Primates)
Class: Human Diseases > Endocrine and metabolic disease

Insulin resistance is a condition where cells become resistant to the effects of insulin. It is often found in people with health disorders, including obesity, type 2 diabetes mellitus, non-alcoholic fatty liver disease, and cardiovascular diseases. In this diagram multiple mechanisms underlying insulin resistance are shown: (a) increased phosphorylation of IRS (insulin receptor substrate) protein through serine/threonine kinases, such as JNK1 and IKKB, and protein kinase C, (b) increased IRS-1 proteasome degradation via mTOR signaling pathway, (c) decreased activation of signaling molecules including PI3K and AKT, (d) increase in activity of phosphatases including PTPs, PTEN, and PP2A. Regulatory actions such as oxidative stress, mitochondrial dysfunction, accumulation of intracellular lipid derivatives (diacylglycrol and ceramides), and inflammation (via IL-6 and TNFA) contribute to these mechanisms. Consequently, insulin resistance causes reduced GLUT4 translocation, resulting in glucose takeup and glycogen synthesis in skeletal muscle as well as increased hepatic gluconeogenesis and decreased glycogen synthesis in liver. At the bottom of the diagram, interplay between O-GlcNAcylation and serine/threonine phosphorylation is shown. Studies suggested that elevated O-GlcNAc level was correlated to high glucose-induced insulin resistance. Donor UDP-GlcNAc is induced through hexosamine biosynthesis pathway and added to proteins by O-GlcNAc transferase. Elevation of O-GlcNAc modification alters phosphorylation and function of key insulin signaling proteins including IRS-1, PI3K, PDK1, Akt and other transcription factor and cofactors, resulting in the attenuation of insulin signaling cascade.

## Interactions and regulation
PTPN1/PTPN11/PTPRF inhibits INSR.
PTPN1/PTPN11/PTPRF inhibits IRS1 by dephosphorylation.
INSR activates IRS1 by phosphorylation.
IRS1 activates PIK3CA group (PIK3CA, PIK3CB, PIK3CD, PIK3R1, PIK3R2, PIK3R3).
PIK3CA group activates PRKCZ.
INS indirectly activates RPS6KA6 group (RPS6KA6, RPS6KA1, RPS6KA2, RPS6KA3).
INS activates INSR.
RPS6KA6 group activates PPP1CA group (PPP1CA, PPP1CB, PPP1CC, PPP1R3A, PPP1R3C, PPP1R3D, PPP1R3B, PPP1R3E) by phosphorylation.
PPP1CA group activates GYS1/GYS2 by dephosphorylation.
GYS1/GYS2 activates Starch.
PRKCB inhibits INSR by phosphorylation.
MTOR activates RPS6KB1/RPS6KB2 by phosphorylation.
RPS6KB1/RPS6KB2 inhibits IRS1 by phosphorylation.
GSK3B inhibits GYS1/GYS2 by phosphorylation.
TRIB3 inhibits AKT3/AKT1/AKT2.
PRKAG2 group (PRKAG2, PRKAG3, PRKAA1, PRKAA2, PRKAB1, PRKAB2, PRKAG1) inhibits ACACB by phosphorylation.
Malonyl-CoA inhibits CPT1B.
N-Acylsphingosine activates PRKCB/PRKCD/PRKCQ and PTPA.
PRKCB/PRKCD/PRKCQ inhibits IRS1 by phosphorylation.
PTPA inhibits AKT3/AKT1/AKT2 by dephosphorylation.
INS indirectly activates NR1H3/NR1H2 and SREBF1.
INSR activates IRS2 by phosphorylation.
IRS2 activates PIK3CA group.
NR1H3/NR1H2 indirectly activates SREBF1.
SREBF1 induces expression of ACACB.
PPP1CA group indirectly inhibits PYGB/PYGL/PYGM by dephosphorylation.
PYGB/PYGL/PYGM indirectly activates D-Glucose.
D-Fructose acts indirectly on PPARGC1B.
D-Fructose indirectly activates MLXIP/MLXIPL/MLX.
PPARGC1B activates SREBF1 and MLXIP/MLXIPL/MLX.
MLXIP/MLXIPL/MLX induces expression of ACACB.
D-Glucose acts indirectly on PTPA.
PTPA activates MLXIP/MLXIPL/MLX by dephosphorylation.
PPARGC1A activates PPARA.
PPARA activates TRIB3.
FOXO1 induces expression of PCK1/PCK2 and G6PC1/G6PC2/G6PC3.
G6PC1/G6PC2/G6PC3 indirectly activates D-Glucose.
PCK1/PCK2 indirectly activates D-Glucose.
Malonyl-CoA inhibits CPT1A.
Diacylglycerol activates PRKCE and IKBKB.
PRKCE activates MAPK8/MAPK9/MAPK10.
PRKCE inhibits INSR by phosphorylation.
MAPK8/MAPK9/MAPK10 inhibits IRS2 by phosphorylation.
INSR activates OGT by phosphorylation.
IRS1 activates PIK3CA group by phosphorylation.
PIK3CA group activates Phosphatidylinositol-3,4,5-trisphosphate.
Phosphatidylinositol-3,4,5-trisphosphate activates PDPK1.
PDPK1 activates AKT3/AKT1/AKT2 by phosphorylation.
AKT3/AKT1/AKT2 activates NOS3 by phosphorylation.
AKT3/AKT1/AKT2 inhibits GSK3B and FOXO1 by phosphorylation.
NOS3 activates Nitric oxide.
GYS1/GYS2 glycosylates OGT.
GYS1/GYS2 activates (Gal)3 (GlcNAc)4 (Man)3.
OGT inhibits IRS1, PIK3CA group, PDPK1 and AKT3/AKT1/AKT2 by glycosylation.
OGT glycosylates NOS3, GSK3B, NR1H3/NR1H2 and MLXIP/MLXIPL/MLX.
PTEN inhibits Phosphatidylinositol-3,4,5-trisphosphate by dephosphorylation.
OGA indirectly inhibits OGT.
IL6 indirectly activates STAT3.
STAT3 induces expression of SOCS3.
SOCS3 indirectly inhibits IRS1.
Nitric oxide inhibits IRS1.
TNF activates TNFRSF1A.
TNFRSF1A indirectly activates MAPK8/MAPK9/MAPK10 and IKBKB.
IKBKB phosphorylates NFKBIA.
IKBKB inhibits IRS1 by phosphorylation.
NFKBIA dissociates from NFKB1/RELA.
NFKB1/RELA indirectly activates NOS3.
NFKB1/RELA induces expression of IL6 and TNF.
NOS3 indirectly activates Nitric oxide.
MAPK8/MAPK9/MAPK10 inhibits IRS1 by phosphorylation.
SOCS3 acts indirectly on SREBF1.
SOCS3 inhibits IRS1 and IRS2.
SREBF1 indirectly inhibits IRS2.
IKBKB inhibits IRS2 by phosphorylation.
OGT glycosylates CRTC2 and FOXO1.
CRTC2 activates CREB3 group (CREB3, CREB1, CREB3L4, CREB3L2, CREB3L3, CREB3L1, CREB5).
CREB3 group indirectly activates PPARGC1A.
PPARGC1A activates OGT.

## Genes
AKT3 (10000): AKT serine/threonine kinase 3 [K04456; EC 2.7.11.1]
NR1H3 (10062): nuclear receptor subfamily 1 group H member 3 [K08536]
CREB3 (10488): cAMP responsive element binding protein 3 [K09048]
OGA (10724): O-GlcNAcase [K15719; EC 3.2.1.169, 2.3.1.48]
PPARGC1A (10891): PPARG coactivator 1 alpha [K07202]
SLC27A5 (10998): solute carrier family 27 member 5 [K08748; EC 6.2.1.7]
SLC27A4 (10999): solute carrier family 27 member 4 [K08745; EC 6.2.1.-]
SLC27A3 (11000): solute carrier family 27 member 3 [K08772; EC 6.2.1.-]
SLC27A2 (11001): solute carrier family 27 member 2 [K08746; EC 6.2.1.-, 6.2.1.3]
P3R3URF-PIK3R3 (110117499): P3R3URF-PIK3R3 readthrough [K02649]
PPARGC1B (133522): PPARG coactivator 1 beta [K17962]
CPT1A (1374): carnitine palmitoyltransferase 1A [K08765; EC 2.3.1.21]
CPT1B (1375): carnitine palmitoyltransferase 1B [K08765, K19523; EC 2.3.1.21, 2.3.1.21]
CREB1 (1385): cAMP responsive element binding protein 1 [K05870]
CREB3L4 (148327): cAMP responsive element binding protein 3 like 4 [K09048]
AGT (183): angiotensinogen [K09821]
CRTC2 (200186): CREB regulated transcription coactivator 2 [K16333]
AKT1 (207): AKT serine/threonine kinase 1 [K04456; EC 2.7.11.1]
AKT2 (208): AKT serine/threonine kinase 2 [K04456; EC 2.7.11.1]
MLXIP (22877): MLX interacting protein [K09113]
FOXO1 (2308): forkhead box O1 [K07201]
MTOR (2475): mechanistic target of rapamycin kinase [K07203; EC 2.7.11.1]
G6PC1 (2538): glucose-6-phosphatase catalytic subunit 1 [K01084; EC 3.1.3.9]
GFPT1 (2673): glutamine--fructose-6-phosphate transaminase 1 [K00820; EC 2.6.1.16]
RPS6KA6 (27330): ribosomal protein S6 kinase A6 [K04373; EC 2.7.11.1]
SLC27A6 (28965): solute carrier family 27 member 6 [K08749]
GSK3B (2932): glycogen synthase kinase 3 beta [K03083; EC 2.7.11.26]
GYS1 (2997): glycogen synthase 1 [K00693; EC 2.4.1.11]
GYS2 (2998): glycogen synthase 2 [K00693; EC 2.4.1.11]
ACACB (32): acetyl-CoA carboxylase beta [K01946; EC 6.4.1.2, 6.3.4.14, 2.1.3.15]
IKBKB (3551): inhibitor of nuclear factor kappa B kinase subunit beta [K07209; EC 2.7.11.10]
IL6 (3569): interleukin 6 [K05405]
INS (3630): insulin [K04526]
INSR (3643): insulin receptor [K04527; EC 2.7.10.1]
IRS1 (3667): insulin receptor substrate 1 [K16172]
SLC27A1 (376497): solute carrier family 27 member 1 [K08745; EC 6.2.1.-]
NFKB1 (4790): nuclear factor kappa B subunit 1 [K02580]
NFKBIA (4792): NFKB inhibitor alpha [K04734]
NOS3 (4846): nitric oxide synthase 3 [K13242; EC 1.14.13.39]
PCK1 (5105): phosphoenolpyruvate carboxykinase 1 [K01596; EC 4.1.1.32]
PCK2 (5106): phosphoenolpyruvate carboxykinase 2, mitochondrial [K01596; EC 4.1.1.32]
MLXIPL (51085): MLX interacting protein like [K09113]
PRKAG2 (51422): protein kinase AMP-activated non-catalytic subunit gamma 2 [K07200]
PDPK1 (5170): 3-phosphoinositide dependent protein kinase 1 [K06276; EC 2.7.11.1]
PIK3CA (5290): phosphatidylinositol-4,5-bisphosphate 3-kinase catalytic subunit alpha [K00922; EC 2.7.1.153]
PIK3CB (5291): phosphatidylinositol-4,5-bisphosphate 3-kinase catalytic subunit beta [K00922; EC 2.7.1.153]
PIK3CD (5293): phosphatidylinositol-4,5-bisphosphate 3-kinase catalytic subunit delta [K00922; EC 2.7.1.153]
PIK3R1 (5295): phosphoinositide-3-kinase regulatory subunit 1 [K02649]
PIK3R2 (5296): phosphoinositide-3-kinase regulatory subunit 2 [K02649]
PRKAG3 (53632): protein kinase AMP-activated non-catalytic subunit gamma 3 [K07200]
PPARA (5465): peroxisome proliferator activated receptor alpha [K07294]
PPP1CA (5499): protein phosphatase 1 catalytic subunit alpha [K06269; EC 3.1.3.16]
PPP1CB (5500): protein phosphatase 1 catalytic subunit beta [K06269; EC 3.1.3.16]
PPP1CC (5501): protein phosphatase 1 catalytic subunit gamma [K06269; EC 3.1.3.16]
PPP1R3A (5506): protein phosphatase 1 regulatory subunit 3A [K07189]
PPP1R3C (5507): protein phosphatase 1 regulatory subunit 3C [K07189]
PPP1R3D (5509): protein phosphatase 1 regulatory subunit 3D [K07189]
PTPA (5524): protein phosphatase 2 phosphatase activator [K17605]
PRKAA1 (5562): protein kinase AMP-activated catalytic subunit alpha 1 [K07198; EC 2.7.11.31]
PRKAA2 (5563): protein kinase AMP-activated catalytic subunit alpha 2 [K07198; EC 2.7.11.31]
PRKAB1 (5564): protein kinase AMP-activated non-catalytic subunit beta 1 [K07199]
PRKAB2 (5565): protein kinase AMP-activated non-catalytic subunit beta 2 [K07199]
PRKAG1 (5571): protein kinase AMP-activated non-catalytic subunit gamma 1 [K07200]
PRKCB (5579): protein kinase C beta [K19662; EC 2.7.11.13]
PRKCD (5580): protein kinase C delta [K06068; EC 2.7.11.13]
PRKCE (5581): protein kinase C epsilon [K06068, K18050; EC 2.7.11.13, 2.7.11.13]
PRKCQ (5588): protein kinase C theta [K06068, K18052; EC 2.7.11.13, 2.7.11.13]
PRKCZ (5590): protein kinase C zeta [K18952; EC 2.7.11.13]
MAPK8 (5599): mitogen-activated protein kinase 8 [K04440; EC 2.7.11.24]
MAPK9 (5601): mitogen-activated protein kinase 9 [K04440; EC 2.7.11.24]
MAPK10 (5602): mitogen-activated protein kinase 10 [K04440; EC 2.7.11.24]
PTEN (5728): phosphatase and tensin homolog [K01110; EC 3.1.3.16, 3.1.3.48, 3.1.3.67]
PTPN1 (5770): protein tyrosine phosphatase non-receptor type 1 [K05696; EC 3.1.3.48]
TRIB3 (57761): tribbles pseudokinase 3 [K19518]
PTPN11 (5781): protein tyrosine phosphatase non-receptor type 11 [K07293; EC 3.1.3.48]
G6PC2 (57818): glucose-6-phosphatase catalytic subunit 2 [K01084; EC 3.1.3.9]
PTPRF (5792): protein tyrosine phosphatase receptor type F [K05695; EC 3.1.3.48]
PYGB (5834): glycogen phosphorylase B [K00688; EC 2.4.1.1]
PYGL (5836): glycogen phosphorylase L [K00688; EC 2.4.1.1]
PYGM (5837): glycogen phosphorylase, muscle associated [K00688; EC 2.4.1.1]
RELA (5970): RELA proto-oncogene, NF-kB subunit [K04735]
RPS6KA1 (6195): ribosomal protein S6 kinase A1 [K04373; EC 2.7.11.1]
RPS6KA2 (6196): ribosomal protein S6 kinase A2 [K04373; EC 2.7.11.1]
RPS6KA3 (6197): ribosomal protein S6 kinase A3 [K04373; EC 2.7.11.1]
RPS6KB1 (6198): ribosomal protein S6 kinase B1 [K04688; EC 2.7.11.1]
RPS6KB2 (6199): ribosomal protein S6 kinase B2 [K04688; EC 2.7.11.1]
CREB3L2 (64764): cAMP responsive element binding protein 3 like 2 [K09048]
SLC2A1 (6513): solute carrier family 2 member 1 [K07299]
SLC2A2 (6514): solute carrier family 2 member 2 [K07593]
SLC2A4 (6517): solute carrier family 2 member 4 [K07191]
SREBF1 (6720): sterol regulatory element binding transcription factor 1 [K07197]
STAT3 (6774): signal transducer and activator of transcription 3 [K04692]
MLX (6945): MAX dimerization protein MLX [K09113]
TNF (7124): tumor necrosis factor [K03156]
TNFRSF1A (7132): TNF receptor superfamily member 1A [K03158]
NR1H2 (7376): nuclear receptor subfamily 1 group H member 2 [K08535]
PPP1R3B (79660): protein phosphatase 1 regulatory subunit 3B [K07189]
CREB3L3 (84699): cAMP responsive element binding protein 3 like 3 [K09048]
OGT (8473): O-linked N-acetylglucosamine (GlcNAc) transferase [K09667; EC 2.4.1.255]
PIK3R3 (8503): phosphoinositide-3-kinase regulatory subunit 3 [K02649]
IRS2 (8660): insulin receptor substrate 2 [K07187]
SOCS3 (9021): suppressor of cytokine signaling 3 [K04696]
PPP1R3E (90673): protein phosphatase 1 regulatory subunit 3E [K07189]
CREB3L1 (90993): cAMP responsive element binding protein 3 like 1 [K09048]
G6PC3 (92579): glucose-6-phosphatase catalytic subunit 3 [K01084; EC 3.1.3.9]
CD36 (948): CD36 molecule (CD36 blood group) [K06259]
CREB5 (9586): cAMP responsive element binding protein 5 [K09047]
TBC1D4 (9882): TBC1 domain family member 4 [K17902]
GFPT2 (9945): glutamine--fructose-6-phosphate transaminase 2 [K00820; EC 2.6.1.16]

## Compounds on the reference map, across all species
Pyruvate; Acetyl-CoA; D-Glucose; UDP-N-acetyl-alpha-D-glucosamine; Malonyl-CoA; D-Fructose 6-phosphate; D-Glucose 6-phosphate; D-Fructose; Fatty acid; Diacylglycerol; N-Acylsphingosine; D-Glucosamine 6-phosphate; Starch; Triacylglycerol; Nitric oxide; O-Acetylcarnitine; Long-chain acyl-CoA; Phosphatidylinositol-3,4,5-trisphosphate; alpha-D-Glucosamine 1-phosphate; (Gal)3 (GlcNAc)4 (Man)3

## Network elements
INS-AKT signaling pathway (N01708): INS -> INSR -> IRS -> PI3K

## Drugs
Ertiprotafib (USAN/INN); Sodelglitazar (USAN); Insulin glargine and lixisenatide; Insulin degludec and liraglutide

## Related pathways
Glycolysis / Gluconeogenesis; Fatty acid biosynthesis; Other types of O-glycan biosynthesis; Amino sugar and nucleotide sugar metabolism; mTOR signaling pathway; PI3K-Akt signaling pathway; TNF signaling pathway; Insulin signaling pathway

## References
Martins AR et al. Mechanisms underlying skeletal muscle insulin resistance induced by fatty acids: importance of the mitochondrial function. Lipids Health Dis 11:30 (2012) doi:10.1186/1476-511X-11-30
Bouzakri K et al. Reduced activation of phosphatidylinositol-3 kinase and increased serine 636 phosphorylation of insulin receptor substrate-1 in primary culture of skeletal muscle cells from patients with type 2 diabetes. Diabetes 52:1319-25 (2003) doi:10.2337/diabetes.52.6.1319
Choi K and Kim YB. Molecular mechanism of insulin resistance in obesity and type 2 diabetes. Korean J Intern Med 25:119-29 (2010) doi:10.3904/kjim.2010.25.2.119
Ahmad F and Goldstein BJ. Increased abundance of specific skeletal muscle protein-tyrosine phosphatases in a genetic model of insulin-resistant obesity and diabetes mellitus. Metabolism 44:1175-84 (1995) PMID:7666792
George S et al. A family with severe insulin resistance and diabetes due to a mutation in AKT2. Science 304:1325-8 (2004) doi:10.1126/science.1096706
Snel M et al. Ectopic fat and insulin resistance: pathophysiology and effect of diet and lifestyle interventions. Int J Endocrinol 2012:983814 (2012) doi:10.1155/2012/983814
Morino K et al. Molecular mechanisms of insulin resistance in humans and their potential links with mitochondrial dysfunction. Diabetes 55 Suppl 2:S9-S15 (2006) doi:10.2337/db06-S002
Plomgaard P et al. Tumor necrosis factor-alpha induces skeletal muscle insulin resistance in healthy human subjects via inhibition of Akt substrate 160 phosphorylation. Diabetes 54:2939-45 (2005) doi:10.2337/diabetes.54.10.2939
Kim JA et al. Role of mitochondrial dysfunction in insulin resistance. Circ Res 102:401-14 (2008) doi:10.1161/CIRCRESAHA.107.165472
Steinberg GR et al. Tumor necrosis factor alpha-induced skeletal muscle insulin resistance involves suppression of AMP-kinase signaling. Cell Metab 4:465-74 (2006) doi:10.1016/j.cmet.2006.11.005
Ruderman NB et al. Malonyl-CoA, fuel sensing, and insulin resistance. Am J Physiol 276:E1-E18 (1999) PMID:9886945
Saha AK et al. Lipid abnormalities in tissues of the KKAy mouse: effects of pioglitazone on malonyl-CoA and diacylglycerol. Am J Physiol 267:E95-101 (1994) PMID:8048519
Blachnio-Zabielska AU et al. Sphingolipid content of human adipose tissue: relationship to adiponectin and insulin resistance. Obesity (Silver Spring) 20:2341-7 (2012) doi:10.1038/oby.2012.126
Larter CZ and Farrell GC. Insulin resistance, adiponectin, cytokines in NASH: Which is the best target to treat? J Hepatol 44:253-61 (2006) doi:10.1016/j.jhep.2005.11.030
Koo SH et al. PGC-1 promotes insulin resistance in liver through PPAR-alpha-dependent induction of TRB-3. Nat Med 10:530-4 (2004) doi:10.1038/nm1044
Slawson C et al. O-GlcNAc signaling: a metabolic link between diabetes and cancer? Trends Biochem Sci 35:547-55 (2010) doi:10.1016/j.tibs.2010.04.005
Ruan HB et al. Cracking the O-GlcNAc code in metabolism. Trends Endocrinol Metab 24:301-9 (2013) doi:10.1016/j.tem.2013.02.002
Muoio DM and Newgard CB. Obesity-related derangements in metabolic regulation. Annu Rev Biochem 75:367-401 (2006) doi:10.1146/annurev.biochem.75.103004.142512
Itani SI et al. Involvement of protein kinase C in human skeletal muscle insulin resistance and obesity. Diabetes 49:1353-8 (2000) doi:10.2337/diabetes.49.8.1353
